A mathematical model (Saccharomyces cerevisiae)

Compartments: cell (size 1) GO:0005623

Species
- X1p: symbol species_0; initial 1.02367; UniProt P23561 STE11. The initial value for each species taken from the original submitted model, they are the concentration of the species when arrived to the steady states.
- X2p: symbol species_1; initial 2.15423; UniProt P06784 STE7
- X3p: symbol species_2; initial 6.27179; UniProt P16892 FUS3
- Y1p: symbol species_3; initial 3.20369; UniProt P23561 STE11
- Y2p: symbol species_4; initial 8.23219; UniProt P08018 PBS2
- Y3p: symbol species_5; initial 9.31202; UniProt P32485 HOG1

Reactions
1. X1 activats X2: X1p => X2p
   rate = compartment_0 * parameter_9 * species_0 * (parameter_1 - species_1)
   EC 2.7.11.1, GO:0004709, GO:0000186
2. S1 activates X1: (nothing) => X1p
   rate = compartment_0 * parameter_6 * parameter_7 / (1 + parameter_7 / parameter_8) * (parameter_0 - species_0)
   GO:0005186, GO:0000185
3. X2 activates X3: X2p => X3p
   rate = compartment_0 * parameter_10 * species_1 * (parameter_2 - species_2)
   EC 2.7.12.2, GO:0004708, GO:0000187
4. S2 activates Y1: (nothing) => Y1p
   rate = compartment_0 * parameter_15 * parameter_14 / (1 + parameter_14 / parameter_16) * (parameter_3 - species_3)
   GO:0043575, GO:0000167
5. Y1p activates Y2p: Y1p => Y2p
   rate = compartment_0 * parameter_17 * species_3 * (parameter_4 - species_4)
   EC 2.7.11.1, GO:0004709, GO:0000186
6. Y2p activates Y3p: Y2p => Y3p
   rate = compartment_0 * parameter_18 * species_4 * (parameter_5 - species_5)
   EC 2.7.12.2, GO:0005078, GO:0004708, GO:0000187
7. X1p activates Y2p: X1p => Y2p
   rate = compartment_0 * parameter_12 * species_0 * (parameter_4 - species_4)
   EC 2.7.11.1, GO:0004709, GO:0000186
8. Y1p activates X2p: Y1p => X2p
   rate = compartment_0 * parameter_12 * species_3 * (parameter_1 - species_1)
   EC 2.7.11.1, GO:0000186, GO:0004709
9. X3p inhibited by Y3p: X3p => (nothing)
   modifier: Y3p (raises the rate)
   rate = compartment_0 * parameter_11 * species_5 * species_2 / (1 + species_2 / parameter_13)
   GO:0000188
10. Y3p inhibited by X3p: Y3p => (nothing)
   modifier: X3p (raises the rate)
   rate = compartment_0 * parameter_11 * species_5 * species_2 / (1 + species_5 / parameter_19)
   GO:0000188

Parameters
parameter_0 (X1T) = 10; parameter_1 (X2T) = 10; parameter_2 (X3T) = 10; parameter_3 (Y1T) = 10; parameter_4 (Y2T) = 10; parameter_5 (Y3T) = 10; parameter_6 (kx) = 1; parameter_7 (S1) = 8.5; parameter_8 (Kmx) = 1; parameter_9 (k12x) = 1; parameter_10 (k23x) = 1; parameter_11 (kd) = 1
parameter_12 (ka) = 0; parameter_13 (Kmyx) = 1; parameter_14 (S2) = 5; parameter_15 (ky) = 1; parameter_16 (Kmy) = 1; parameter_17 (k12y) = 1; parameter_18 (k23y) = 1; parameter_19 (Kmxy) = 1

This is McClean2007_CrossTalk (BioModels BIOMD0000000116).

Organism: Saccharomyces cerevisiae
Publication: PMID 17259986
Annotated as: GO:0000161, GO:0019236

This model encoded according to the paper Cross-talk and decision making in MAP kinase pathways. Supplementary Figure 2 has been reproduced by COPASI4.0.20 (development) using parameter scan method. You probably need to uncheck "always use initial conditions" in copasi when you simulate for the second run in order to get the figure. S1 scale from 0 to 12. Keep in mind that the y axis is the fractions of excited X3 and Y3, meaning that X3P and Y3P are normalized by total concentration X3T and Y3T.
The results from modeling the pathway in Supplementary Figure1a, including both activation and inhibition. According to the paper, the value of ka and kd should in the orange region (ka belongs [0,1], kd belongs [1,10]) so assigned ka=0, kd=1.
The author made the simplifying assumption that the interactions between the pathways are symmetric. Thus the k12xy=k12yx=ka, k33xy=k33yx=kd.